trichothecene biosynthetic gene cluster (FunBGCs FBGC00100)

Organism: Fusarium aff. graminearum CBS 138563
Core enzymes: TC (Tri5)

Genes, in cluster order
- Tri8 (ANO39694.1; 444 aa, -): esterase Tri8
- Tri7 (ANO39693.1; 441 aa, +): acetyltransferase Tri7
- Tri3 (ANO39690.1; 511 aa, +): acetyltransferase Tri3
- Tri4 (ANO39692.1; 520 aa, -): cytochrome P450 monooxygenase Tri4
- Tri6 (ANO39698.1; 218 aa, +): transcription factor Tri6
- Tri5 (ANO39696.1; 375 aa, +): terpene synthase Tri5
- Tri10 (ANO39695.1; 420 aa, +): transcription factor Tri10
- Tri9 (ANO39699.1; 43 aa, -): hypothetical protein Tri9
- Tri11 (ANO39691.1; 492 aa, -): cytochrome P450 monooxygenase Tri11
- Tri12 (ANO39688.1; 590 aa, -): major facilitator superfamily transporter Tri12
- Tri13 (ANO39689.1; 579 aa, -): cytochrome P450 monooxygenase Tri13
- Tri14 (ANO39697.1; 371 aa, +): hypothetical protein Tri14

References: PMID 27845742, doi:10.3390/toxins8110330